Regulon: MYB37 regulon
Species: Arabidopsis thaliana
Database: ATRM (Arabidopsis Transcriptional Regulatory Map)
Regulator gene: AT5G23000, myb domain protein 37

Activated targets (3):
- AS1 (AT2G37630), myb-like HTH transcriptional regulator family protein: PMID 16473968
- ANT (AT4G37750), Integrase-type DNA-binding superfamily protein: PMID 16473968
- CUC2 (AT5G53950), NAC (No Apical Meristem) domain transcriptional regulator superfamily protein: PMID 16473968

Repressed targets (2):
- APX1 (AT1G07890), ascorbate peroxidase 1: PMID 15308753
- DHAR1 (AT1G19570), dehydroascorbate reductase: PMID 15308753
